Regulon: T-box(Met) regulon
Species: Lactobacillus rhamnosus GG
Database: RegPrecise 3
Biological process: Amino acid metabolism
Effector: Met-tRNA
Regulator family: RF00230
Regulog: T-box(Met) - Lactobacillaceae
Regulator type: RNA regulatory element
Size: 7 genes in 4 operons
Method: comparative genomics reconstruction; positions are relative to the first gene's start codon

Regulated operons:
Operon metQ
  Element: TCAACACTTCGAGAA... at -313 (score 62.5)
  metQ (LGG_00500): Methionine ABC transporter substrate-binding protein
Operon metE-metF
  Element: TTGAAATGCGGAAAG... at -457 (score 81.1)
  metE (LGG_00597): 5-methyltetrahydropteroyltriglutamate--homocysteine methyltransferase (EC 2.1.1.14)
  metF (LGG_00596): 5,10-methylenetetrahydrofolate reductase (EC 1.5.1.20)
Operon metQ
  Element: AACGGACTGAGTGAG... at -342 (score 73.3)
  metQ (LGG_01195): Methionine ABC transporter substrate-binding protein
Operon metQ-metN-metP
  Element: GAAACGAATGATATG... at -313 (score 82)
  metQ (LGG_01196): Methionine ABC transporter substrate-binding protein
  metN (LGG_01197): Methionine ABC transporter ATP-binding protein
  metP (LGG_01198): Methionine ABC transporter permease protein
